Pathway: UDP-N-acetyl-alpha-D-glucosamine biosynthesis
Organism: Escherichia coli O7:K1 (strain IAI39 / ExPEC)

Class: Nucleotide-sugar biosynthesis

Sub-pathway: N-acetyl-alpha-D-glucosamine 1-phosphate from alpha-D-glucosamine 6-phosphate (route II)
Step 2 of 2: Bifunctional protein GlmU, gene glmU (ECIAI39_4334), UniProt B7NR32, EC 2.7.7.23, 2.3.1.157
  alpha-D-glucosamine 1-phosphate + acetyl-CoA = N-acetyl-alpha-D-glucosamine 1-phosphate + CoA + H(+) [RHEA:13725]
  N-acetyl-alpha-D-glucosamine 1-phosphate + UTP + H(+) = UDP-N-acetyl-alpha-D-glucosamine + diphosphate [RHEA:13509]
  Cofactors: Mg(2+)
  Location: Cytoplasm
  Evidence for the pathway: by sequence model

Sub-pathway: UDP-N-acetyl-alpha-D-glucosamine from N-acetyl-alpha-D-glucosamine 1-phosphate
Step 1 of 1: Bifunctional protein GlmU, gene glmU (ECIAI39_4334), UniProt B7NR32, EC 2.7.7.23, 2.3.1.157
  alpha-D-glucosamine 1-phosphate + acetyl-CoA = N-acetyl-alpha-D-glucosamine 1-phosphate + CoA + H(+) [RHEA:13725]
  N-acetyl-alpha-D-glucosamine 1-phosphate + UTP + H(+) = UDP-N-acetyl-alpha-D-glucosamine + diphosphate [RHEA:13509]
  Cofactors: Mg(2+)
  Location: Cytoplasm
  Evidence for the pathway: by sequence model
